Cellular response to chemical stress

Organism: Homo sapiens
Source: Reactome R-HSA-9711123; GO: cellular response to chemical stress (GO:0062197)

Cells are equipped with versatile physiological stress responses to prevent hazardous consequences resulting from exposure to chemical insults of endogenous and exogenous origin. Even at equitoxic doses, different stressors induce distinctive and complex signaling cascades. The responses typically follow cell perturbations at the subcellular organelle level.
Expression of heme oxygenase 1 (HMOX1) is regulated by various indicators of cell stress. Cytoprotection by HMOX1 is exerted directly by HMOX1 and by the antioxidant metabolites it produces through the degradation of heme (Origassa et al, 2013; Ryter et al, 2006).
Reactive oxygen and nitrogen species (RONS) are important mediators of chemical stress, as they are produced endogenously in mitochondria, and also result from redox activities of many toxins and heavy metal cations. The points of RONS action in the cell are plasma and ER membrane lipids, as well as DNA, both acting as sensors for the cellular response. On the other hand, chemotherapeutic agents exert their action via generation of RONS and induction of cancer cell apoptosis, while drug resistance associates with RONS-induced cancer cell survival (Sampadi et al, 2020; Moldogazieva et al, 2018).
PMID: 30644759, 32189037, 22515967, 24179613, 28230817, 30327380, 20840865, 16601269

Part of: Cellular responses to stress
Child pathways:
- Cytoprotection by HMOX1
- KEAP1-NFE2L2 pathway
- Detoxification of Reactive Oxygen Species

Members (sub-pathways included) (204): ABCC1, ABCC3, ABCF2, ABCG2, ADRM1, AKT1, AKT2, AKT3, ALB, AMER1, AQP8, AREG, ATF4, ATOX1, ATP7A, BACH1, BCL2, BCL2L1, BLVRA, BLVRB, BRCA1, BTRC, CARM1, CAT, CCL2, CCS, CDKN1A, CDKN2A, CHD6, CHD9, COX1, COX2, COX3, COX4I1, COX4I2, COX5A, COX5B, COX6A1, COX6A2, COX6B1, COX6B2, COX6C, COX7A1, COX7A2, COX7A2L, COX7B, COX7C, COX8A, COX8C, COXFA4, CREBBP, CSNK2A1, CSNK2A2, CSNK2B, CUL1, CUL3, CYBA, CYBB, CYCS, DPP3, EGF, EIF2AK3, EP300, ERO1A, FABP1, FBXL17, G6PD, GCLC, GCLM, GPX1, GPX2, GPX3, GPX5, GPX6, GPX7, GPX8, GRIK1-AS2, GSK3B, GSR, GSTA1, GSTA3, GSTP1, HBA1, HBB, HDAC3, HELZ2, HIGD1C, HM13, HMOX1, HMOX2, IDH1, IL8, KEAP1, MAFG, MAFK, MAP1LC3B, ME1, MED1, MIR155, MIR196A1, MIR98, MIRLET7B, MIRLET7C, MUL1, MYC, NCF1, NCF2, NCF4, NCOA1, NCOA2, NCOA6, NCOR1, NCOR2, NFE2L2, NFKB1, NLRP3, NOTCH1, NOX4, NOX5, NPLOC4, NQO1, NUDT2, P4HB, PALB2, PDGFA, PGD, PPARA, PRDX1, PRDX2, PRDX3, PRDX5, PRDX6, PRKAA2, PRKCD, PRKCI, PSMA1, PSMA2, PSMA3, PSMA4, PSMA5, PSMA6, PSMA7, PSMB1, PSMB2, PSMB3, PSMB4, PSMB5, PSMB6, PSMB7, PSMC1, PSMC2, PSMC3, PSMC4, PSMC5, PSMC6, PSMD1, PSMD11, PSMD12, PSMD13, PSMD14, PSMD2, PSMD3, PSMD6, PSMD7, PSMD8, PTK6, RBX1, RELA, RPS27A, RXRA, SEM1, SESN1, SESN2, SIN3A, SIN3B, SKP1, SKP2, SLC7A11, SMARCD3, SOD1, SOD2, SOD3, SP1, SQSTM1, SRXN1, STAP2, STAT3, TALDO1, TBL1X, TBL1XR1, TGS1, TKT, TRIM21, TXN, TXN2, TXNIP, TXNRD1, TXNRD2, UBA52, UBB, UBC, UBXN7, UFD1, VCP
Hepatitis B virus genes: X